Interactions between carbon and nitrogen metabolic signalling networks
The interface between metabolic and stress signalling. Sandra J. Hey, et al. Ann Bot. 2010 Feb;105(2):197-203. PMC2814758, F2

Interactions between carbon and nitrogen metabolic signalling networks. The link between SnRK1 and GCN2 and the effect of nitrogen availability on the GCN2 signalling pathway are hypothetical and therefore represented by dashed arrows. In animal and fungal systems the sugar signalling → GCN2 link comprises several factors, probably including the protein kinase TOR1.
